PathWhiz transport with no transporter recorded (Caenorhabditis elegans)

PS(i-15:0/16:0): Endoplasmic Reticulum Membrane => Mitochondrial Inner Membrane
PE(i-15:0/16:0): Endoplasmic Reticulum Membrane <=> Mitochondrial Inner Membrane
PS(i-15:0/16:1(9Z)): Endoplasmic Reticulum Membrane => Mitochondrial Inner Membrane
PE(i-15:0/16:1(9Z)): Endoplasmic Reticulum Membrane <=> Mitochondrial Inner Membrane
PS(i-15:0/i-17:0): Endoplasmic Reticulum Membrane => Mitochondrial Inner Membrane
PE(i-15:0/i-17:0): Endoplasmic Reticulum Membrane <=> Mitochondrial Inner Membrane
PS(i-15:0/18:0): Endoplasmic Reticulum Membrane => Mitochondrial Inner Membrane
PE(i-15:0/18:0): Endoplasmic Reticulum Membrane <=> Mitochondrial Inner Membrane
PS(i-15:0/18:1(9Z)): Endoplasmic Reticulum Membrane => Mitochondrial Inner Membrane
PE(i-15:0/18:1(9Z)): Endoplasmic Reticulum Membrane <=> Mitochondrial Inner Membrane
PS(i-15:0/18:1(11Z)): Endoplasmic Reticulum Membrane => Mitochondrial Inner Membrane
PE(i-15:0/18:1(11Z)): Endoplasmic Reticulum Membrane <=> Mitochondrial Inner Membrane
PS(i-15:0/18:2(9Z,12Z)): Endoplasmic Reticulum Membrane => Mitochondrial Inner Membrane
PE(i-15:0/18:2(9Z,12Z)): Endoplasmic Reticulum Membrane <=> Mitochondrial Inner Membrane
PS(i-15:0/18:3(6Z,9Z,12Z)): Endoplasmic Reticulum Membrane => Mitochondrial Inner Membrane
PE(i-15:0/18:3(6Z,9Z,12Z)): Endoplasmic Reticulum Membrane <=> Mitochondrial Inner Membrane
PS(i-15:0/18:3(9Z,12Z,15Z)): Endoplasmic Reticulum Membrane => Mitochondrial Inner Membrane
PE(i-15:0/18:3(9Z,12Z,15Z)): Endoplasmic Reticulum Membrane <=> Mitochondrial Inner Membrane
PS(i-15:0/20:0): Endoplasmic Reticulum Membrane => Mitochondrial Inner Membrane
PE(i-15:0/20:0): Endoplasmic Reticulum Membrane <=> Mitochondrial Inner Membrane
PS(i-15:0/20:3(5Z,8Z,11Z)): Endoplasmic Reticulum Membrane => Mitochondrial Inner Membrane
PE(i-15:0/20:3(5Z,8Z,11Z)): Endoplasmic Reticulum Membrane <=> Mitochondrial Inner Membrane
PS(i-15:0/20:3(8Z,11Z,14Z)): Endoplasmic Reticulum Membrane => Mitochondrial Inner Membrane
PE(i-15:0/20:3(8Z,11Z,14Z)): Endoplasmic Reticulum Membrane <=> Mitochondrial Inner Membrane
PS(i-15:0/20:4(5Z,8Z,11Z,14Z)): Endoplasmic Reticulum Membrane => Mitochondrial Inner Membrane
PE(i-15:0/20:4(5Z,8Z,11Z,14Z)): Endoplasmic Reticulum Membrane <=> Mitochondrial Inner Membrane
PS(i-15:0/20:4(8Z,11Z,14Z,17Z)): Endoplasmic Reticulum Membrane => Mitochondrial Inner Membrane
PE(i-15:0/20:4(8Z,11Z,14Z,17Z)): Endoplasmic Reticulum Membrane <=> Mitochondrial Inner Membrane
PS(i-15:0/20:5(5Z,8Z,11Z,14Z,17Z)): Endoplasmic Reticulum Membrane => Mitochondrial Inner Membrane
PE(i-15:0/20:5(5Z,8Z,11Z,14Z,17Z)): Endoplasmic Reticulum Membrane <=> Mitochondrial Inner Membrane
PS(16:0/16:1(9Z)): Endoplasmic Reticulum Membrane => Mitochondrial Inner Membrane
PE(16:0/16:1(9Z)): Endoplasmic Reticulum Membrane <=> Mitochondrial Inner Membrane
PS(16:0/i-17:0): Endoplasmic Reticulum Membrane => Mitochondrial Inner Membrane
PE(16:0/i-17:0): Endoplasmic Reticulum Membrane <=> Mitochondrial Inner Membrane
PS(16:0/18:0): Endoplasmic Reticulum Membrane => Mitochondrial Inner Membrane
PE(16:0/18:0): Endoplasmic Reticulum Membrane <=> Mitochondrial Inner Membrane
PS(16:0/18:1(9Z)): Endoplasmic Reticulum Membrane => Mitochondrial Inner Membrane
PE(16:0/18:1(9Z)): Endoplasmic Reticulum Membrane <=> Mitochondrial Inner Membrane
PS(16:0/18:1(11Z)): Endoplasmic Reticulum Membrane => Mitochondrial Inner Membrane
PE(16:0/18:1(11Z)): Endoplasmic Reticulum Membrane <=> Mitochondrial Inner Membrane
PS(16:0/18:2(9Z,12Z)): Endoplasmic Reticulum Membrane => Mitochondrial Inner Membrane
PE(16:0/18:2(9Z,12Z)): Endoplasmic Reticulum Membrane <=> Mitochondrial Inner Membrane
PS(16:0/18:3(6Z,9Z,12Z)): Endoplasmic Reticulum Membrane => Mitochondrial Inner Membrane
PE(16:0/18:3(6Z,9Z,12Z)): Endoplasmic Reticulum Membrane <=> Mitochondrial Inner Membrane
PS(16:0/18:3(9Z,12Z,15Z)): Endoplasmic Reticulum Membrane => Mitochondrial Inner Membrane
PE(16:0/18:3(9Z,12Z,15Z)): Endoplasmic Reticulum Membrane <=> Mitochondrial Inner Membrane
PS(16:0/20:0): Endoplasmic Reticulum Membrane => Mitochondrial Inner Membrane
PE(16:0/20:0): Endoplasmic Reticulum Membrane <=> Mitochondrial Inner Membrane
PS(16:0/20:3(5Z,8Z,11Z)): Endoplasmic Reticulum Membrane => Mitochondrial Inner Membrane
PE(16:0/20:3(5Z,8Z,11Z)): Endoplasmic Reticulum Membrane <=> Mitochondrial Inner Membrane
PS(16:0/20:3(8Z,11Z,14Z)): Endoplasmic Reticulum Membrane => Mitochondrial Inner Membrane
PE(16:0/20:3(8Z,11Z,14Z)): Endoplasmic Reticulum Membrane <=> Mitochondrial Inner Membrane
PS(16:0/20:4(5Z,8Z,11Z,14Z)): Endoplasmic Reticulum Membrane => Mitochondrial Inner Membrane
PE(16:0/20:4(5Z,8Z,11Z,14Z)): Endoplasmic Reticulum Membrane <=> Mitochondrial Inner Membrane
PS(16:0/20:4(8Z,11Z,14Z,17Z)): Endoplasmic Reticulum Membrane => Mitochondrial Inner Membrane
PE(16:0/20:4(8Z,11Z,14Z,17Z)): Endoplasmic Reticulum Membrane <=> Mitochondrial Inner Membrane
PS(16:0/20:5(5Z,8Z,11Z,14Z,17Z)): Endoplasmic Reticulum Membrane => Mitochondrial Inner Membrane
PE(16:0/20:5(5Z,8Z,11Z,14Z,17Z)): Endoplasmic Reticulum Membrane <=> Mitochondrial Inner Membrane
PS(16:1(9Z)/16:1(9Z)): Endoplasmic Reticulum Membrane => Mitochondrial Inner Membrane
PE(16:1(9Z)/16:1(9Z)): Endoplasmic Reticulum Membrane <=> Mitochondrial Inner Membrane
PS(16:1(9Z)/i-17:0): Endoplasmic Reticulum Membrane => Mitochondrial Inner Membrane
PE(16:1(9Z)/i-17:0): Endoplasmic Reticulum Membrane <=> Mitochondrial Inner Membrane
PS(16:1(9Z)/18:0): Endoplasmic Reticulum Membrane => Mitochondrial Inner Membrane
PE(16:1(9Z)/18:0): Endoplasmic Reticulum Membrane <=> Mitochondrial Inner Membrane
PS(16:1(9Z)/18:1(9Z)): Endoplasmic Reticulum Membrane => Mitochondrial Inner Membrane
PE(16:1(9Z)/18:1(9Z)): Endoplasmic Reticulum Membrane <=> Mitochondrial Inner Membrane
PS(16:1(9Z)/18:1(11Z)): Endoplasmic Reticulum Membrane => Mitochondrial Inner Membrane
PE(16:1(9Z)/18:1(11Z)): Endoplasmic Reticulum Membrane <=> Mitochondrial Inner Membrane
PS(16:1(9Z)/18:2(9Z,12Z)): Endoplasmic Reticulum Membrane => Mitochondrial Inner Membrane
PE(16:1(9Z)/18:2(9Z,12Z)): Endoplasmic Reticulum Membrane <=> Mitochondrial Inner Membrane
PS(16:1(9Z)/18:3(6Z,9Z,12Z)): Endoplasmic Reticulum Membrane => Mitochondrial Inner Membrane
PE(16:1(9Z)/18:3(6Z,9Z,12Z)): Endoplasmic Reticulum Membrane <=> Mitochondrial Inner Membrane
PS(16:1(9Z)/18:3(9Z,12Z,15Z)): Endoplasmic Reticulum Membrane => Mitochondrial Inner Membrane
PE(16:1(9Z)/18:3(9Z,12Z,15Z)): Endoplasmic Reticulum Membrane <=> Mitochondrial Inner Membrane
PS(16:1(9Z)/20:0): Endoplasmic Reticulum Membrane => Mitochondrial Inner Membrane
PE(16:1(9Z)/20:0): Endoplasmic Reticulum Membrane <=> Mitochondrial Inner Membrane
PS(16:1(9Z)/20:3(5Z,8Z,11Z)): Endoplasmic Reticulum Membrane => Mitochondrial Inner Membrane
PE(16:1(9Z)/20:3(5Z,8Z,11Z)): Endoplasmic Reticulum Membrane <=> Mitochondrial Inner Membrane
PS(16:1(9Z)/20:3(8Z,11Z,14Z)): Endoplasmic Reticulum Membrane => Mitochondrial Inner Membrane
PE(16:1(9Z)/20:3(8Z,11Z,14Z)): Endoplasmic Reticulum Membrane <=> Mitochondrial Inner Membrane
PS(16:1(9Z)/20:4(5Z,8Z,11Z,14Z)): Endoplasmic Reticulum Membrane => Mitochondrial Inner Membrane
PE(16:1(9Z)/20:4(5Z,8Z,11Z,14Z)): Endoplasmic Reticulum Membrane <=> Mitochondrial Inner Membrane
PS(16:1(9Z)/20:4(8Z,11Z,14Z,17Z)): Endoplasmic Reticulum Membrane => Mitochondrial Inner Membrane
PE(16:1(9Z)/20:4(8Z,11Z,14Z,17Z)): Endoplasmic Reticulum Membrane <=> Mitochondrial Inner Membrane
PS(16:1(9Z)/20:5(5Z,8Z,11Z,14Z,17Z)): Endoplasmic Reticulum Membrane => Mitochondrial Inner Membrane
PE(16:1(9Z)/20:5(5Z,8Z,11Z,14Z,17Z)): Endoplasmic Reticulum Membrane <=> Mitochondrial Inner Membrane
PS(i-17:0/i-17:0): Endoplasmic Reticulum Membrane => Mitochondrial Inner Membrane
PE(i-17:0/i-17:0): Endoplasmic Reticulum Membrane <=> Mitochondrial Inner Membrane
PS(i-17:0/18:0): Endoplasmic Reticulum Membrane => Mitochondrial Inner Membrane
PE(i-17:0/18:0): Endoplasmic Reticulum Membrane <=> Mitochondrial Inner Membrane
PS(i-17:0/18:1(9Z)): Endoplasmic Reticulum Membrane => Mitochondrial Inner Membrane
PE(i-17:0/18:1(9Z)): Endoplasmic Reticulum Membrane <=> Mitochondrial Inner Membrane
PS(i-17:0/18:1(11Z)): Endoplasmic Reticulum Membrane => Mitochondrial Inner Membrane
PE(i-17:0/18:1(11Z)): Endoplasmic Reticulum Membrane <=> Mitochondrial Inner Membrane
PS(i-17:0/18:2(9Z,12Z)): Endoplasmic Reticulum Membrane => Mitochondrial Inner Membrane
PE(i-17:0/18:2(9Z,12Z)): Endoplasmic Reticulum Membrane <=> Mitochondrial Inner Membrane
PS(i-17:0/18:3(6Z,9Z,12Z)): Endoplasmic Reticulum Membrane => Mitochondrial Inner Membrane
PE(i-17:0/18:3(6Z,9Z,12Z)): Endoplasmic Reticulum Membrane <=> Mitochondrial Inner Membrane
PS(i-17:0/18:3(9Z,12Z,15Z)): Endoplasmic Reticulum Membrane => Mitochondrial Inner Membrane